guanylate kinase (Guanylate kinase, gmk, UniProt P60546)

Organism: Escherichia coli K-12
Cofactors: Magnesium
EC: 2.7.4.8
Copies in the complex: 2

Function:
Involved in protein binding. Essential for recycling GMP and indirectly, cGMP.

Reactions catalysed:
Guanosine monophosphate + Adenosine triphosphate => Adenosine diphosphate + Guanosine diphosphate